MNXR167435: reaction in the MetaNetX namespace

Reaction: 1-O-octadecyl (9Z)-octadecenoate + CoA = (9Z)-octadecenoyl-CoA + octadecan-1-ol
Mass and charge balanced.
Compounds:
- 1-O-octadecyl (9Z)-octadecenoate (MNXM109016; chebi:75625), C36H70O2, charge 0, SMILES CCCCCCCC/C=C\CCCCCCCC(=O)OCCCCCCCCCCCCCCCCCC
- CoA (MNXM727276; chebi:57287), C21H32N7O16P3S, charge -4, SMILES CC(C)(COP(=O)([O-])OP(=O)([O-])OC[C@H]1O[C@@H](N2C=NC3=C2N=CN=C3N)[C@H](O)[C@@H]1OP(=O)([O-])[O-])[C@@H](O)C(=O)NCCC(=O)NCCS
- (9Z)-octadecenoyl-CoA (MNXM1364155; chebi:57387), C39H64N7O17P3S, charge -4, SMILES CCCCCCCC/C=C\CCCCCCCC(=O)SCCNC(=O)CCNC(=O)[C@H](O)C(C)(C)COP(=O)([O-])OP(=O)([O-])OC[C@H]1O[C@@H](N2C=NC3=C2N=CN=C3N)[C@H](O)[C@@H]1OP(=O)([O-])[O-]
- octadecan-1-ol (MNXM82720; chebi:32154), C18H38O, charge 0, SMILES CCCCCCCCCCCCCCCCCCO

The same reaction in each source database:
- Rhea 38235: octadecan-1-ol + (9Z)-octadecenoyl-CoA = octadecyl (9Z)-octadecenoate + CoA
